Curated chemical-gene interactions, Comparative Toxicogenomics Database
Organism: Saimiri sciureus

Effects on cell and tissue processes:
- the compound results in increased behavioral response to cocaine (PMID 26888056)
- AM4113 inhibits the reaction [the compound results in increased behavioral response to nicotine] (PMID 26888056)
- the compound results in increased behavioral response to nicotine (PMID 26888056)
- Rimonabant inhibits the reaction [the compound results in increased behavioral response to nicotine] (PMID 26888056)
- AM4113 inhibits the reaction [[Cocaine results in increased chemosensory behavior] which results in increased susceptibility to the compound] (PMID 26888056)
- AM4113 inhibits the reaction [the compound results in increased chemosensory behavior] (PMID 26888056)
- AM4113 inhibits the reaction [[the compound results in increased chemosensory behavior] which results in increased susceptibility to the compound] (PMID 26888056)
- AM4113 inhibits the reaction [[Nicotine results in increased chemosensory behavior] which results in increased susceptibility to the compound] (PMID 26888056)
- [Cocaine results in increased chemosensory behavior] which results in increased susceptibility to the compound (PMID 26888056)
- the compound results in increased chemosensory behavior (PMID 26803499, 26888056)
- [the compound results in increased chemosensory behavior] promotes the reaction [anandamide results in increased chemosensory behavior] (PMID 26803499)
- [the compound results in increased chemosensory behavior] promotes the reaction [N-(4-hydroxyphenyl)arachidonylamide results in increased chemosensory behavior] (PMID 26803499)
- [the compound results in increased chemosensory behavior] which results in increased susceptibility to the compound (PMID 26888056)
- [Nicotine results in increased chemosensory behavior] which results in increased susceptibility to the compound (PMID 26888056)
- Rimonabant inhibits the reaction [the compound results in increased chemosensory behavior] (PMID 26803499, 26888056)
- Rimonabant inhibits the reaction [[the compound results in increased chemosensory behavior] promotes the reaction [anandamide results in increased chemosensory behavior]] (PMID 26803499)
- Rimonabant inhibits the reaction [[the compound results in increased chemosensory behavior] promotes the reaction [N-(4-hydroxyphenyl)arachidonylamide results in increased chemosensory behavior]] (PMID 26803499)
- Rimonabant inhibits the reaction [[the compound results in increased chemosensory behavior] which results in increased susceptibility to the compound] (PMID 26888056)
- Rimonabant inhibits the reaction [[Nicotine results in increased chemosensory behavior] which results in increased susceptibility to the compound] (PMID 26888056)
- the compound results in increased positive regulation of response to drug (PMID 26888056)
- the compound affects psychomotor behavior (PMID 26826191)

Compound: Dronabinol (MeSH D013759)
